MNXR177984: secondary-alcohol oxidase

Reaction: LONG-CHAIN-KETONE + H2O2 = Secondary-Alcohols + O2
Mass and charge balanced.
Compounds:
- LONG-CHAIN-KETONE (MNXM528008; seedM:cpd27387), C3H4O*2, charge 0, SMILES [*]CC(=O)C[*]
- H2O2 (MNXM732620; chebi:16240), H2O2, charge 0, SMILES [H]OO[H]
- Secondary-Alcohols (MNXM681350; seedM:cpd28169), C3H6O*2, charge 0, SMILES [*]CC(O)C[*]
- O2 (MNXM735438; chebi:15379), O2, charge 0, SMILES O=O
EC numbers: 1.1.3.18 (secondary-alcohol oxidase)

The same reaction in each source database:
- ModelSEED rxn27102 (secondary-alcohol oxidase; SECONDARY-ALCOHOL-OXIDASE-RXN.c; polyvinyl alcohol oxidase; secondary alcohol oxidase; secondary-alcohol:oxygen oxidoreductase): O2 + Secondary-Alcohols = H2O2 + LONG-CHAIN-KETONE
